HOPX: innate immunity interactions
Curated in InnateDB. Organism: Homo sapiens.

GATA3 interacts with HOPX (physical association; HOPX dna). chromatin immunoprecipitation assay, T-helper 1 cell, peripheral blood, PMID 23232398
HOPX physically interacts with EPC1 (physical interaction). two hybrid, PMID 17192267; anti tag coimmunoprecipitation, embryonic kidney cell line, PMID 17192267